# Oxadixyl
KEGG compound C18753

## Properties
  Formula: C14H18N2O4
  Exact mass: 278.1267
  Mol weight: 278.3037

## Classification
  Pesticides > Pesticides > Fungicides > Amide fungicides

## Cross-references
  CAS: 77732-09-3
  PubChem: 124489427
  ChEBI: 81937
